DNA-Holder (cpd26894) in ModelSEED biochemistry

MetaCyc DNA-Holder

Formed in:
- H2O + RNA-DNA-hybrids <=> DNA-Holder + RNA-Fragments (rxn17796, EC 3.1.13.2)
- H2O + RNA-DNA-hybrids <=> DNA-Holder + Nucleoside-Monophosphates (rxn17833, EC 3.1.26.4)
- RNA-DNA-hybrids <=> DNA-Holder + RNA-Holder (rxn21432, EC 3.1.26.13)
- H2O + RNA-DNA-hybrids <=> DNA-Holder + RNA-Holder (rxn46265, EC 3.1.26.13)
Consumed in:
- H2O + DNA-Holder <=> 3-Prime-Ribonucleoside-Monophosphates + 3-phosphooligonucleotides (rxn17821, EC 3.1.22.2)
- H2O + DNA-Holder <=> Deoxynucleoside 3'-phosphate + 3-phosphooligo-deoxyribonucleotides (rxn47359, EC 3.1.22.2)